NTF2 (SGD:S000000811)
GO-CAM causal activity model. Organism: Saccharomyces cerevisiae S288C.

Annotated activities:
- NTF2 acts in protein import into nucleus [mutant phenotype: PMID 8702493]
- NTF2 acts in nucleocytoplasmic transport [mutant phenotype: PMID 8702493]
- NTF2 acts in protein import into nucleus (input GSP1) [mutant phenotype: PMID 11024003]
- NTF2 has small GTPase binding [direct assay: PMID 10889207]
Other statements:
- NTF2 (located in nuclear envelope) [direct assay: PMID 8702493]